Candidate Homo sapiens genes, from OCR of the figure and alias matching: PDC

Caption: . Proposed lomofungin biosynthetic pathway in Streptomyces lomondensis S015.
Paper: Identification of the Lomofungin Biosynthesis Gene Cluster and Associated Flavin-Dependent Monooxygenase Gene in Streptomyces lomondensis S015. Chunxiao Zhang, et al. PLoS One. 2015;10(8):e0136228. PMC4549113, Fig 7
Pathway figure: Identification of the Lomofungin Biosynthesis Gene Cluster and Associated Flavin-Dependent Monooxygenase Gene in Streptomyces lomondensis S015
